# cholesterol transport system auxiliary component
KEGG ortholog K18480
Symbol: linN

Functional classification
KEGG Orthology (KO) > Brite Hierarchies > Protein families: signaling and cellular processes > Transporters
Transporters > ABC transporters, prokaryotic type > Saccharide, polyol, and lipid transporters > gamma-Hexachlorocyclohexane transporter

Genes in model organisms
Pseudomonas aeruginosa PAO1: PA3214

Cross-references
TC: 3.A.1.27.1

References
Endo R et al. Identification and characterization of genes encoding a putative ABC-type transporter essential for utilization of gamma-hexachlorocyclohexane in Sphingobium japonicum UT26. J Bacteriol 189:3712-20 (2007) PMID:17369300
